Organism: Homo sapiens

Subunits:
Cullin-1 (CUL1, UniProt Q13616). Core component of multiple cullin-RING-based SCF (SKP1-CUL1-F-box protein) E3 ubiquitin-protein ligase complexes, which mediate the ubiquitination of proteins involved in cell cycle progression, signal transduction and transcription. In the SCF complex, serves as a rigid scaffold that organizes the SKP1-F-box protein and RBX1 subunits. May contribute to catalysis through positioning of the substrate and the ubiquitin-conjugating enzyme. The E3 ubiquitin-protein ligase activity of the complex is dependent on the neddylation of the cullin subunit and exchange of the substrate recognition component is mediated by TIP120A/CAND1. The functional specificity of the SCF complex depends on the F-box protein as substrate recognition component. SCF(BTRC) and SCF(FBXW11) direct ubiquitination of CTNNB1 and participate in Wnt signaling. SCF(FBXW11) directs ubiquitination of phosphorylated NFKBIA. SCF(BTRC) directs ubiquitination of NFKBIB, NFKBIE, ATF4, SMAD3, SMAD4, CDC25A, FBXO5 and probably NFKB2. SCF(SKP2) directs ubiquitination of phosphorylated CDKN1B/p27kip and is involved in regulation of G1/S transition. SCF(SKP2) directs ubiquitination of ORC1, CDT1, RBL2, ELF4, CDKN1A, RAG2, FOXO1A, and probably MYC and TAL1. SCF(FBXW7) directs ubiquitination of cyclin E, NOTCH1 released notch intracellular domain (NICD), and probably PSEN1. SCF(FBXW2) directs ubiquitination of GCM1. SCF(FBXO32) directs ubiquitination of MYOD1. SCF(FBXO7) directs ubiquitination of BIRC2 and DLGAP5. SCF(FBXO33) directs ubiquitination of YBX1. SCF(FBXO1) directs ubiquitination of BCL6 and DTL but does not seem to direct ubiquitination of TP53. SCF(BTRC) mediates the ubiquitination of NFKBIA at 'Lys-21' and 'Lys-22'; the degradation frees the associated NFKB1-RELA dimer to translocate into the nucleus and to activate transcription. SCF(CCNF) directs ubiquitination of CCP110. SCF(FBXL3) and SCF(FBXL21) direct ubiquitination of CRY1 and CRY2. SCF(FBXO9) direct ubiquitination of TTI1 and TELO2. SCF(FBXO10) directs ubiquitination of BCL2.
F-box only protein 31 (FBXO31, UniProt Q5XUX0). Component of some SCF (SKP1-cullin-F-box) protein ligase complex that plays a central role in G1 arrest following DNA damage. Specifically recognizes phosphorylated cyclin-D1 (CCND1), promoting its ubiquitination and degradation by the proteasome, resulting in G1 arrest. May act as a tumor suppressor.
E3 ubiquitin-protein ligase RBX1 (RBX1, UniProt P62877), EC 6.3.2.-. E3 ubiquitin ligase component of multiple cullin-RING-based E3 ubiquitin-protein ligase complexes which mediate the ubiquitination and subsequent proteasomal degradation of target proteins, including proteins involved in cell cycle progression, signal transduction, transcription and transcription-coupled nucleotide excision repair. The functional specificity of the E3 ubiquitin-protein ligase complexes depends on the variable substrate recognition components. As a component of the CSA complex promotes the ubiquitination of ERCC6 resulting in proteasomal degradation. Through the RING-type zinc finger, seems to recruit the E2 ubiquitination enzyme, like CDC34, to the complex and brings it into close proximity to the substrate. Probably also stimulates CDC34 autoubiquitination. May be required for histone H3 and histone H4 ubiquitination in response to ultraviolet and for subsequent DNA repair. Promotes the neddylation of CUL1, CUL2, CUL4 and CUL4 via its interaction with UBE2M. Involved in the ubiquitination of KEAP1, ENC1 and KLHL41. In concert with ATF2 and CUL3, promotes degradation of KAT5 thereby attenuating its ability to acetylate and activate ATM.
S-phase kinase-associated protein 1 (SKP1, UniProt P63208). Essential component of the SCF (SKP1-CUL1-F-box protein) ubiquitin ligase complex, which mediates the ubiquitination of proteins involved in cell cycle progression, signal transduction and transcription. In the SCF complex, serves as an adapter that links the F-box protein to CUL1. The functional specificity of the SCF complex depends on the F-box protein as substrate recognition component. SCF(BTRC) and SCF(FBXW11) direct ubiquitination of CTNNB1 and participate in Wnt signaling. SCF(FBXW11) directs ubiquitination of phosphorylated NFKBIA. SCF(BTRC) directs ubiquitination of NFKBIB, NFKBIE, ATF4, SMAD3, SMAD4, CDC25A, FBXO5 and probably NFKB2. SCF(SKP2) directs ubiquitination of phosphorylated CDKN1B/p27kip and is involved in regulation of G1/S transition. SCF(SKP2) directs ubiquitination of ORC1, CDT1, RBL2, ELF4, CDKN1A, RAG2, FOXO1A, and probably MYC and TAL1. SCF(FBXW7) directs ubiquitination of cyclin E, NOTCH1 released notch intracellular domain (NICD), and probably PSEN1. SCF(FBXW2) directs ubiquitination of GCM1. SCF(FBXO32) directs ubiquitination of MYOD1. SCF(FBXO7) directs ubiquitination of BIRC2 and DLGAP5. SCF(FBXO33) directs ubiquitination of YBX1. SCF(FBXO11) directs ubiquitination of BCL6 and DTL but does not seem to direct ubiquitination of TP53. SCF(BTRC) mediates the ubiquitination of NFKBIA at 'Lys-21' and 'Lys-22'; the degradation frees the associated NFKB1-RELA dimer to translocate into the nucleus and to activate transcription. SCF(CCNF) directs ubiquitination of CCP110. SCF(FBXL3) and SCF(FBXL21) direct ubiquitination of CRY1 and CRY2. SCF(FBXO9) direct ubiquitination of TTI1 and TELO2. SCF(FBXO10) direct ubiquitination of BCL2.

Enzyme or complex: Ubiquitin E3 ligase (FBXO31, SKP1A, CUL1, RBX1)